Curated chemical-gene interactions, Comparative Toxicogenomics Database
Organism: organism not stated

Interactions in context:
- the compound binds to and results in decreased activity of CHRM4 protein (PMID 10353596, 15251036, 15955028)

Compound: Tropicamide (MeSH D014331)
